Pathway for conversion of sphingosine to glycerophospholipid
Activation of Sphingolipid Pathway in the Livers of Lipodystrophic Agpat2−/− Mice. Shireesha Sankella, et al. J Endocr Soc. 2017 Jul 1;1(7):980-993. PMC5686665, F4

Pathway for conversion of sphingosine to glycerophospholipid. The generation of sphingosine 1-phosphate is shown in . The enzyme sphingosine 1-phosphate lyase cleaves sphingosine 1-phosphate to generate phosphoethanolamine and hexadecenal. As shown, both the molecules trace two independent pathways. Phosphoethanolamine is converted to CDP-ethanolamine, followed by its sequential conversion to phosphatidylethanolamine. Hexadecenal enters the route to be converted to palmitoyl-coenzyme A via a series of intermediate steps, and could then re-enter the sphingolipid synthesis pathway. Sgpl, Sphingosine 1-phosphate lyase; Pcyt2, phosphoethanolamine cytidylyltransferase; and Cept, cytidine 5′-diphosphate-ethanolamine phospholtransferase. The metabolites shown in orange and the enzymes shown in blue were measured in this study.
